MNXR201324: benzylmalonyl-CoA dehydrogenase

Reaction: (2-aminobenzyl)malonyl-CoA (MNXM1375929) + H(+) (MNXM1) + O2 (MNXM735438) = (E)-2-aminocinnamoyl-CoA (MNXM1375930) + CO2 (MNXM13) + H2O2 (MNXM732620)
Mass and charge balanced.
EC numbers: 1.3.3.17 (benzylmalonyl-CoA dehydrogenase)

The same reaction in each source database:
- Rhea 69755: (2-aminobenzyl)malonyl-CoA + O2 + H(+) = (E)-2-aminocinnamoyl-CoA + H2O2 + CO2
